Ligand: tolbutamide
Type: synthetic organic, approved drug

Targets:
- Kir6.1 [KCNJ8] (inhibitor, non-selective; human)
- Kir6.2 [Kcnj11] (channel blocker, antagonist; rat; PMID 8798681)
- Kir6.2 [Kcnj11] (channel blocker, antagonist; pIC50 4.5; mouse; PMID 7502040)
- Kir6.2 [KCNJ11] (inhibitor, non-selective; human)